Pathway figure: Hypothesized dauer signaling during N
Paper: Dafachronic acid and temperature regulate canonical dauer pathways during Nippostrongylus brasiliensis infectious larvae activation. Katherine Omueti Ayoade, et al. Parasit Vectors. 2020;13:162. PMC7110753, F3
Possible Homo sapiens genes, matched automatically to the figure's text: IGF1, PTEN, PDK1, IST1, PDP1, SGK1, SKI, ADA, NCR1

Caption: Hypothesized dauer signaling during N. brasiliensis iL3 activation. Using reciprocal BLAST searches, we identified the homologs diagrammed above of canonical dauer pathway signaling molecules in the N. brasiliensis genome and de novo assembled transcriptome. We hypothesize that GPCRs in the chemosensory neurons receive cues from the host such as temperature and host-specific chemicals resulting in production of ligands for insulin/IGF-1 and dauer TGFβ signaling pathways. Additionally, we hypothesize that a dafachronic acid biosynthesis pathway upregulates production of this steroid hormone. Together, we hypothesize that activation of the cognate transcription factors in these pathways commit the infectious larvae to reproductive growth and development. Green boxes denote proteins that stimulate growth and development, while red boxes denote proteins that stimulate dauer arrest(Adapted from [])
